DNAJB1: innate immunity interactions
Curated in InnateDB. Organism: Homo sapiens.

- APP physically associates with DNAJB1 (physical association). protein array, PMID 21832049